A drug

## Properties
  Formula: C17H20O5S
  Exact mass: 336.1031
  Mol weight: 336.4027

## Efficacy
  Analgesic, Anti-inflammatory, Antipyretic, COX-2 inhibitor

## Targets
  PTGS2 (COX2)

## Pathways of the targets
  Arachidonic acid metabolism (hsa00590)

## Interactions
  Drug interaction

## Class
  Anti-inflammatory
  DG01504  Nonsteroidal anti-inflammatory drug (NSAID)
  DG01922  Selective COX2 inhibitor
  DG01907  Anti-inflammatory drug, coxibs

This drug is Firocoxib (USAN/INN).
KEGG drug D03712
Also called: Equioxx (TN) [veterinary]

## Classification
  Drug groups > Anti-inflammatory > DG01504  Nonsteroidal anti-inflammatory drug (NSAID) > DG01922  Selective COX2 inhibitor > DG01907  Anti-inflammatory drug, coxibs
  Target-based classification of drugs > Enzymes > Oxidoreductases (EC1) > Prostaglandin synthase > PTGS2 (COX2)

## Comment
  Cosibs
  Treatment of pain inflammation and fever
  Same as: C18363

## Cross-references
  CAS: 189954-96-9
  PubChem: 17397803
  ChEBI: 76136
  LigandBox: D03712
  NIKKAJI: J1.153.112A
